Advances in graft-versus-host disease biology and therapy
Advances in graft-versus-host disease biology and therapy. Bruce R. Blazar, et al. Nat Rev Immunol. ;12(6):443-458. PMC3552454, Figure 4

The pathways inside the circle shows the most important pathophysiological pathways in the generation of aGVHD. The boxed outside the circle are some of the promising categories of therapeutic interventions and their most relevant immunological targets in GVHD. Plus signs represent the stimulatory effects and the minus signs represent the inhibitory effects of the therapeutics on a pathway.

Text mining of the figure suggests these Homo sapiens genes: APCS, APC, MYD88, NOD2, TNF, STAT1
